Nornicotine (cpd03934) in ModelSEED biochemistry

formula C9H13N2, charge 1, mass 148.0; SMILES c1cncc([C@@H]2CCC[NH2+]2)c1; InChIKey MYKUKUCHPMASKF-VIFPVBQESA-O

Synonyms: (-)-nornicotine; (S)-nornicotine

KEGG C06524; MetaCyc CPD-2748

Formed in:
- Nicotine => Nornicotine (rxn04569)
- H2O + Nicotine + Acceptor <=> Formaldehyde + Nornicotine + Donor-H2 (rxn40542)
- 2 O2 + Nicotine + 2 Reduced flavin <=> 2 H2O + Formate + 3 H+ + Nornicotine + 2 Flavin (rxn43589)
- O2 + Nicotine + Reduced flavin <=> H2O + Formaldehyde + H+ + Nornicotine + Flavin (rxn58419)
Consumed in:
- Formaldehyde + 2 H+ + Nornicotine => H2O + Nicotine (rxn26778)
- H2O + Nornicotine => 5 H+ + demethylcotinine (rxn26779)
- H2O + Nornicotine + 2 Acceptor <=> H+ + demethylcotinine + 2 Donor-H2 (rxn45575)